Organism: Homo sapiens
Source: DisGeNet, disease

Members (2):
1. HSD17B4, PIPOX

Category: Peroxisomal Dysfunction, General